Organism: Homo sapiens
Source: CORUM
Cell line: HEK293 cells
Purification: coimmunoprecipitation
Reference: PMID 25737955

Subunits (2):
- BSCL2 (BSCL2 lipid droplet biogenesis associated, seipin): Seipin; 12 copies
- AGPAT2 (1-acylglycerol-3-phosphate O-acyltransferase 2): 1-acyl-sn-glycerol-3-phosphate acyltransferase beta

Complex: Seipin-AGPAT2 complex
The seipin can bind AGPAT2 during adipogenesis and this interaction during adipogenesis can increase the nuclear accumulation of PPARgamma (PMID:25737955).
Synonyms: AGPAT2-BSCL2 complex
Functions: lipid biosynthetic process; regulation of adipose tissue development
